MNXR190664: S-Adenosyl-L-methionine reversible transport, chloroplast

Reaction: S-adenosyl-L-homocysteine [side 1] + S-adenosyl-L-methionine [side 2] = S-adenosyl-L-homocysteine [side 2] + S-adenosyl-L-methionine [side 1]
Mass and charge balanced. Transport between compartments.
Compounds:
- S-adenosyl-L-homocysteine (MNXM1102167; chebi:57856), C14H20N6O5S, charge 0, SMILES NC1=NC=NC2=C1N=CN2[C@@H]1O[C@H](CSCC[C@H]([NH3+])C(=O)[O-])[C@@H](O)[C@H]1O
- S-adenosyl-L-methionine (MNXM1363767; chebi:59789), C15H23N6O5S, charge 1, SMILES C[S+](CC[C@H]([NH3+])C(=O)[O-])C[C@H]1O[C@@H](N2C=NC3=C2N=CN=C3N)[C@H](O)[C@@H]1O

The same reaction in each source database:
- BiGG AMETt2h (S-Adenosyl-L-methionine reversible transport, chloroplast): S-Adenosyl-L-methionine [cytosol] + S-Adenosyl-L-homocysteine [chloroplast] = S-Adenosyl-L-homocysteine [cytosol] + S-Adenosyl-L-methionine [chloroplast]
- BiGG AMETt2m (S-Adenosyl-L-methionine reversible transport, mitochondrial): S-Adenosyl-L-homocysteine [cytosol] + S-Adenosyl-L-methionine [mitochondrion] = S-Adenosyl-L-methionine [cytosol] + S-Adenosyl-L-homocysteine [mitochondrion]
- Rhea 75479: S-adenosyl-L-homocysteine(out) + S-adenosyl-L-methionine(in) = S-adenosyl-L-homocysteine(in) + S-adenosyl-L-methionine(out)
- ModelSEED rxn33692 (S-Adenosyl-L-methionine reversible transport; TR_met1104_c_p_met110_p_c): S-Adenosyl-L-methionine [inside] + S-Adenosyl-homocysteine [outside] = S-Adenosyl-L-methionine [outside] + S-Adenosyl-homocysteine [inside]
- ModelSEED rxn34490 (S-Adenosyl-L-methionine reversible transport, mitochondrial; R_AMETt2m; S-Adenosyl-L-methionine reversible transport): S-Adenosyl-L-methionine [outside] + S-Adenosyl-homocysteine [inside] = S-Adenosyl-L-methionine [inside] + S-Adenosyl-homocysteine [outside]
- VMH AMETt2m: S-Adenosyl-L-methionine [cytosol] + S-Adenosyl-L-homocysteine [mitochondrion] => S-Adenosyl-L-homocysteine [cytosol] + S-Adenosyl-L-methionine [mitochondrion]
